MNXR163268: Teichoic acid glycerol-phosphate transferase 2

Reaction: Gro-P-ManNAc-GlcNAc-PP-undecaprenol + CDP-glycerol = Gro-P-Gro-P-ManNAc-GlcNAc-PP-undecaprenol + CMP
Not balanced or not checked.

The same reaction in each source database:
- BiGG WTAGPT2 (Teichoic acid glycerol-phosphate transferase 2): CMP C9H12N3O8P + H+ + Gro-P-Gro-P-ManNAc-GlcNAc-PP-undecaprenol = CDPglycerol C12H19N3O13P2 + Gro-P-ManNAc-GlcNAc-PP-undecaprenol
